A pathway curated in 195 organisms.

- Short chain dehydrogenase gsfK (EC 1.-.-.-), 1 protein
- Non-reducing polyketide synthase vrtA (EC 2.3.1.-), 1 protein
- Malonamoyl-CoA synthetase vrtB (EC 6.2.1.-), 1 protein
- Prenyltransferase vrtC (EC 2.5.1.-), 1 protein
- Farnesyl pyrophosphate synthase vrtD (EC 2.5.1.10, 2.5.1.1), 1 protein: isopentenyl diphosphate + dimethylallyl diphosphate = (2E)-geranyl diphosphate + diphosphate; isopentenyl diphosphate + (2E)-geranyl diphosphate = (2E,6E)-farnesyl diphosphate + diphosphate
- Cytochrome P450 monooxygenase vrtE (EC 1.-.-.-), 1 protein
- N-methyltransferase vrtF (EC 2.1.1.-), 1 protein
- Lactamase-like protein vrtG (EC 3.1.-.-), 1 protein
- FAD-dependent monooxygenase vrtH (EC 1.-.-.-), 1 protein
- Oxidoreductase vrtI (EC 1.14.-.-), 1 protein
- Aldolase vrtJ (EC 4.1.2.-), 1 protein
- Cytochrome P450 monooxygenase vrtK (EC 1.-.-.-), 1 protein
- Hydropyrene synthase (EC 4.2.3.201, 4.2.3.202, 4.2.3.203), 1 protein: (2E,6E,10E)-geranylgeranyl diphosphate = hydropyrene + diphosphate; (2E,6E,10E)-geranylgeranyl diphosphate + H2O = hydropyrenol + diphosphate; (2E,6E,10E)-geranylgeranyl diphosphate = isoelisabethatriene + diphosphate
- Beta-farnesene synthase (EC 4.2.3.47), 1 protein: (2E,6E)-farnesyl diphosphate = (E)-beta-farnesene + diphosphate
- Cis-muuroladiene synthase (EC 4.2.3.67), 1 protein: (2E,6E)-farnesyl diphosphate = cis-muurola-3,5-diene + diphosphate; (2E,6E)-farnesyl diphosphate = cis-muurola-4(14),5-diene + diphosphate
- (+)-pulegone reductase (EC 1.3.1.81), 1 protein: (2R,5R)-isomenthone + NADP(+) = (R)-pulegone + NADPH + H(+); (1R,4S)-menthone + NADP(+) = (R)-pulegone + NADPH + H(+)
- (-)-isopiperitenone reductase (EC 1.3.1.82), 1 protein: (2R,5R)-isopulegone + NADP(+) = (6R)-isopiperitenone + NADPH + H(+)
- (+)-menthofuran synthase (EC 1.14.14.143), 1 protein: (R)-pulegone + reduced [NADPH--hemoprotein reductase] + O2 = (R)-menthofuran + oxidized [NADPH--hemoprotein reductase] + 2 H2O + H(+)
- Isoprene synthase, chloroplastic (EC 4.2.3.27), 1 protein: dimethylallyl diphosphate = isoprene + diphosphate
- Ent-kaurene synthase 2, chloroplastic (EC 4.2.3.19), 1 protein: ent-copalyl diphosphate = ent-kaur-16-ene + diphosphate
- Ent-kaurene synthase-like 1 (EC 4.2.3.19), 1 protein: ent-copalyl diphosphate = ent-kaur-16-ene + diphosphate
- Ent-trachylobane synthase KSL2, chloroplastic (EC 4.2.3.-, 4.2.3.19), 1 protein: ent-copalyl diphosphate = ent-trachylobane + diphosphate; ent-copalyl diphosphate = ent-kaur-16-ene + diphosphate
- Ent-sandaracopimaradiene synthase KSL3, chloroplastic (EC 4.2.3.29, 4.2.3.-), 1 protein: ent-copalyl diphosphate = ent-sandaracopimara-8(14),15-diene + diphosphate; ent-copalyl diphosphate = ent-(12E)-labda-8(17),12,14-triene + diphosphate
- Ent-beyerene synthase KSL4, chloroplastic (EC 4.2.3.229, 4.2.3.185, 4.2.3.19), 1 protein: ent-copalyl diphosphate = ent-beyerene + diphosphate; ent-copalyl diphosphate = ent-atiserene + diphosphate; ent-copalyl diphosphate = ent-kaur-16-ene + diphosphate
- Cycloartenol synthase LCA (EC 5.4.99.8), 1 protein: (S)-2,3-epoxysqualene = cycloartenol
- Pre-alpha-onocerin synthase LCC (EC 5.4.99.65), 1 protein: (3S,22S)-2,3:22,23-diepoxysqualene = pre-alpha-onocerin
- Alpha-onocerin synthase LCD (EC 5.4.99.66), 1 protein: pre-alpha-onocerin = alpha-onocerin
- Bifunctional levopimaradiene synthase, chloroplastic (EC 4.2.3.18, 4.2.3.32), 1 protein: (+)-copalyl diphosphate = abieta-8(14),12-diene + diphosphate; (+)-copalyl diphosphate = abieta-7,13-diene + diphosphate
- (-)-limonene synthase, chloroplastic (EC 4.2.3.16), 1 protein: (2E)-geranyl diphosphate = (4S)-limonene + diphosphate
- Delta-selinene-like synthase, chloroplastic (EC 4.2.3.76), 1 protein: (2E,6E)-farnesyl diphosphate = (+)-delta-selinene + diphosphate
- Decarboxylase macB (EC 4.1.1.52), 1 protein: 6-methylsalicylate + H(+) = 3-methylphenol + CO2
- Cytochrome P450 monooxygenase macC (EC 1.-.-.-), 1 protein
- Short chain dehydrogenase macD (EC 1.1.1.-), 1 protein
- Oxidoreductase macE (EC 1.-.-.-), 1 protein
- FAD-dependent monooxygenase macF (EC 1.-.-.-), 1 protein
- Polyprenyl transferase macG (EC 2.5.1.-), 1 protein
- Cytochrome P450 monooxygenase macH (EC 1.-.-.-), 1 protein
- O-Mevalon transferase macI (EC 2.-.-.-), 1 protein
- Terpene cyclase macJ (EC 4.2.3.-), 1 protein
- Cytochrome P450 monooxygenase mfmA (EC 1.-.-.-), 1 protein
- Non-reducing polyketide synthase mfmB (EC 2.3.1.-), 1 protein: 3 malonyl-CoA + acetyl-CoA + 2 S-adenosyl-L-methionine = 3,5-dimethylorsellinate + 2 S-adenosyl-L-homocysteine + 3 CO2 + 4 CoA
- Metallo-hydrolase mfmC (EC 3.1.1.-), 1 protein
- DMATS-type prenyltransferase mfmD (EC 2.5.1.-), 1 protein: cyclopolic acid + (2E,6E)-farnesyl diphosphate = 5-O-farnesylcyclopolic acid + diphosphate
- O-methyltransferase mfmE (EC 2.1.1.-), 1 protein: 5,7-dihydroxy-4-(hydroxymethyl)-6-methylphthalide + S-adenosyl-L-methionine = 5-hydroxy-4-(hydroxymethyl)-7-methoxy-6-methylphthalide + S-adenosyl-L-homocysteine + H(+)
- Cytochrome P450 monooxygenase mfmF (EC 1.-.-.-), 1 protein: 5-hydroxy-4-(hydroxymethyl)-7-methoxy-6-methylphthalide + reduced [NADPH--hemoprotein reductase] + O2 = cyclopolic acid + oxidized [NADPH--hemoprotein reductase] + H2O + H(+)
- Pyr4-family terpene cyclase mfmH (EC 4.2.3.-), 1 protein: 5-O-farnesylcyclopolic acid + H2O = 11'-O-desmethylfendlerol
- (+)-alpha-terpineol synthase (EC 4.2.3.112, 4.2.3.16, 4.2.3.-), 1 protein: (2E,6E)-farnesyl diphosphate = beta-bisabolene + diphosphate; (2E)-geranyl diphosphate + H2O = (R)-alpha-terpineol + diphosphate; (2E)-geranyl diphosphate = (4S)-limonene + diphosphate
- Copalyl diphosphate synthase 1 (EC 5.5.1.12), 1 protein: (2E,6E,10E)-geranylgeranyl diphosphate = (+)-copalyl diphosphate
- Copalyl diphosphate synthase 2 (EC 5.5.1.12), 1 protein: (2E,6E,10E)-geranylgeranyl diphosphate = (+)-copalyl diphosphate
- Bifunctional diterpene synthase, chloroplastic (EC 5.5.1.12, 4.2.3.131), 1 protein: (+)-copalyl diphosphate = miltiradiene + diphosphate; (2E,6E,10E)-geranylgeranyl diphosphate = (+)-copalyl diphosphate
- (13E)-labda-7,13-dien-15-ol synthase (EC 3.1.7.10), 1 protein: geranylgeranyl diphosphate + H2O = (13E)-labda-7,13-dien-15-ol + diphosphate
- Microbial Terpene synthase-like protein 1 (EC 4.2.3.-), 1 protein
- (+)-germacrene D synthase (EC 4.2.3.77, 4.2.3.-), 1 protein: (2E,6E)-farnesyl diphosphate = (+)-germacrene D + diphosphate
- (3S,6E)-nerolidol synthase (EC 4.2.3.48, 4.2.3.25), 1 protein: (2E,6E)-farnesyl diphosphate + H2O = (3S,6E)-nerolidol + diphosphate; (2E)-geranyl diphosphate + H2O = (S)-linalool + diphosphate
- (E)-2-epi-beta-caryophyllene synthase (EC 4.2.3.137), 1 protein: (2E,6E)-farnesyl diphosphate = (E)-2-epi-beta-caryophyllene + diphosphate
- Myrcene synthase, chloroplastic (EC 4.2.3.15), 1 protein: (2E)-geranyl diphosphate = beta-myrcene + diphosphate
- Alpha-humulene synthase (EC 4.2.3.104), 1 protein: (2E,6E)-farnesyl diphosphate = alpha-humulene + diphosphate
- Alpha-gurjunene synthase (EC 4.2.3.184, 4.2.3.72), 1 protein: (2E,6E)-farnesyl diphosphate = (-)-alpha-gurjunene + diphosphate; (2E,6E)-farnesyl diphosphate + H2O = 5-hydroxy-alpha-gurjunene + diphosphate
- (3S,6E)-nerolidol synthase 1 (EC 4.2.3.48), 1 protein: (2E,6E)-farnesyl diphosphate + H2O = (3S,6E)-nerolidol + diphosphate
- (3S,6E)-nerolidol synthase 2, chloroplastic/mitochondrial (EC 4.2.3.48), 1 protein: (2E,6E)-farnesyl diphosphate + H2O = (3S,6E)-nerolidol + diphosphate
- (-)-alpha-pinene synthase (EC 4.2.3.119), 1 protein: (2E)-geranyl diphosphate = (1S,5S)-alpha-pinene + diphosphate
- (3S,6E)-nerolidol synthase 1, chloroplastic (EC 4.2.3.48), 1 protein: (2E,6E)-farnesyl diphosphate + H2O = (3S,6E)-nerolidol + diphosphate
- Neryl diphosphate diphosphatase, chloroplastic (EC 3.1.7.13), 1 protein: neryl diphosphate + H2O = nerol + diphosphate
- Sesterfisheric acid synthase (EC 1.-.-.-), 1 protein: sesterfisherol + 3 reduced [NADPH--hemoprotein reductase] + 3 O2 = sesterfisherate + 3 oxidized [NADPH--hemoprotein reductase] + 4 H2O + 4 H(+)
- Sesterfisherol synthase (EC 4.2.3.176, 2.5.1.29, 2.5.1.81), 1 protein: isopentenyl diphosphate + (2E,6E)-farnesyl diphosphate = (2E,6E,10E)-geranylgeranyl diphosphate + diphosphate; isopentenyl diphosphate + (2E,6E,10E)-geranylgeranyl diphosphate = (2E,6E,10E,14E)-geranylfarnesyl diphosphate + diphosphate; (2E,6E,10E,14E)-geranylfarnesyl diphosphate + H2O = sesterfisherol + diphosphate
- Acetyltransferase nsrL (EC 2.3.1.-), 1 protein
- Non-reducing polyketide synthase nvfA (EC 2.3.1.-), 1 protein: 3 malonyl-CoA + acetyl-CoA + 2 S-adenosyl-L-methionine = 3,5-dimethylorsellinate + 2 S-adenosyl-L-homocysteine + 3 CO2 + 4 CoA
- DMOA farnesyltransferase nvfB (EC 2.5.1.-), 1 protein: 3,5-dimethylorsellinate + (2E,6E)-farnesyl diphosphate = (3R)-3-farnesyl-6-hydroxy-2,3,5-trimethyl-4-oxocyclohexa-1,5-diene-1-carboxylate + diphosphate + H(+)
- Asnovolin H dehydrogenase nvfC (EC 1.1.99.-), 1 protein: asnovolin H + A = chermesin D + AH2
- Alpha/beta hydrolase nvfD (EC 3.1.1.-), 1 protein
- Fumigatonoid B endoperoxide isomerase nvfE (EC 5.4.99.-), 1 protein: fumigatonoid B = fumigatonoid C
- Fe(II)/2-oxoglutarate-dependent dioxygenase nvfF (EC 1.14.11.-), 1 protein: fumigatonoid C + 2-oxoglutarate + O2 = novofumigatonin + succinate + CO2 + H2O
- Ketoreductase nvfG (EC 1.-.-.-), 1 protein
- Chermesin D/asnovolin J monooxidase nvfH (EC 1.14.-.-), 1 protein: chermesin D + AH2 + O2 = asnovolin I + A + H2O; asnovolin J + AH2 + O2 = asnovolin A + A + H2O
- Fe(II)/2-oxoglutarate-dependent dioxygenase nvfI (EC 1.14.11.-), 1 protein: asnovolin A + 2-oxoglutarate + 2 O2 = fumigatonoid A + succinate + CO2
- Asnovolin E/Chermesin D methyltransferase nvfJ (EC 2.1.1.-), 1 protein: chermesin D + S-adenosyl-L-methionine = chermesin D methyl ester + S-adenosyl-L-homocysteine; asnovolin I + S-adenosyl-L-methionine = asnovolin K + S-adenosyl-L-homocysteine
- FAD-dependent monooxygenase nvfK (EC 1.14.-.-), 1 protein: (3R)-3-farnesyl-6-hydroxy-2,3,5-trimethyl-4-oxocyclohexa-1,5-diene-1-carboxylate + 2-oxoglutarate + O2 = (3R)-[(10S)-11-epoxyfarnesyl]-2,3,5-trimethyl-6-oxido-4-oxocyclohexa-1,5-diene-1-carboxylate + succinate + CO2
- Asnovolin H synthase nvfL (EC 5.4.99.-), 1 protein: (3R)-[(10S)-11-epoxyfarnesyl]-2,3,5-trimethyl-6-oxido-4-oxocyclohexa-1,5-diene-1-carboxylate + H(+) = asnovolin H
- Asnovolin J 5',6'-dehydrogenase nvfM (EC 1.3.99.-), 1 protein: asnovolin K + AH2 = asnovolin A + A; chermesin D methyl ester + AH2 = asnovolin J + A
- FAD-dependent monooxygenase ntnA (EC 1.-.-.-), 1 protein
- Polyprenyl transferase ntnF (EC 2.5.1.-), 1 protein
- Non-reducing polyketide synthase ntnG (EC 2.3.1.-), 1 protein
- Highly reducing polyketide synthase ntnH (EC 2.3.1.-), 1 protein
- Terpene cyclase/mutase ntnI (EC 5.4.99.-), 1 protein
- FAD-dependent monooxygenase ntnJ (EC 1.-.-.-), 1 protein
- FAD-dependent monooxygenase ntnK (EC 1.-.-.-), 1 protein
- NAD(P)H-dependent FMN reductase ntnL (EC 1.5.1.39), 1 protein: FMNH2 + NADP(+) = FMN + NADPH + 2 H(+); FMNH2 + NAD(+) = FMN + NADH + 2 H(+)
- Cytochrome P450 monooxygenase ntnM (EC 1.-.-.-), 1 protein
- Preterpestacin I synthase tpcA (EC 4.2.3.-, 2.5.1.29, 2.5.1.81), 1 protein: isopentenyl diphosphate + (2E,6E)-farnesyl diphosphate = (2E,6E,10E)-geranylgeranyl diphosphate + diphosphate; isopentenyl diphosphate + (2E,6E,10E)-geranylgeranyl diphosphate = (2E,6E,10E,14E)-geranylfarnesyl diphosphate + diphosphate
- Cytochrome P450 monooxygenase tpcB (EC 1.-.-.-), 1 protein
- Cytochrome P450 monooxygenase tpcC (EC 1.-.-.-), 1 protein
- FAD-dependent monooxygenase tpcD (EC 1.-.-.-), 1 protein
- Iron/alpha-ketoglutarate-dependent dioxygenase okaE (EC 1.14.20.-), 1 protein: okaramine A + 2-oxoglutarate + AH2 + O2 = 12-deshydroxyl okaramine E + succinate + A + CO2 + H2O; 12-deshydroxyl okaramine E + 2-oxoglutarate + O2 = okaramine E + succinate + CO2; okaramine A + 2-oxoglutarate + O2 = okaramine E + succinate + CO2
- Non-reducing polyketide synthase olcA (EC 2.3.1.-), 1 protein: nicotinyl-CoA + 2 malonyl-CoA + H(+) = 4-hydroxy-6-(pyridin-3-yl)-2H-pyran-2-one + 2 CO2 + 3 CoA
- Cytochrome P450 monooxygenase olcB (EC 1.-.-.-), 1 protein
- Geranylgeranyl pyrophosphate synthase olcC (EC 2.5.1.-, 2.5.1.1, 2.5.1.29, 2.5.1.10), 1 protein: isopentenyl diphosphate + dimethylallyl diphosphate = (2E)-geranyl diphosphate + diphosphate; isopentenyl diphosphate + (2E)-geranyl diphosphate = (2E,6E)-farnesyl diphosphate + diphosphate; isopentenyl diphosphate + (2E,6E)-farnesyl diphosphate = (2E,6E,10E)-geranylgeranyl diphosphate + diphosphate
- Terpene cyclase olcD (EC 4.2.3.-), 1 protein
- FAD-dependent monooxygenase olcE (EC 1.-.-.-), 1 protein
- Short-chain dehydrogenase/reductase olcF (EC 1.1.1.-), 1 protein
- Cytochrome P450 monooxygenase olcG (EC 1.-.-.-), 1 protein
- Polyprenyl transferase olcH (EC 2.5.1.-), 1 protein
- Nicotinic acid-CoA ligase olcI (EC 6.2.1.-), 1 protein: nicotinate + ATP + CoA = nicotinyl-CoA + AMP + diphosphate
- Cytochrome P450 monooxygenase olcJ (EC 1.-.-.-), 1 protein
- Dioxygenase olcK (EC 1.14.11.-), 1 protein
- Orcinol synthase (EC 2.3.1.-), 1 protein: 3 malonyl-CoA + acetyl-CoA + 3 H(+) = orcinol + 4 CO2 + 4 CoA; 3 malonyl-CoA + acetyl-CoA + 2 H(+) = orsellinate + 3 CO2 + 4 CoA; 3 malonyl-CoA + acetyl-CoA + 3 H(+) = tetraacetate lactone + 3 CO2 + 4 CoA; 2 malonyl-CoA + acetyl-CoA + 2 H(+) = triacetate lactone + 2 CO2 + 3 CoA; 3 malonyl-CoA + acetyl-CoA + 3 H(+) = 2-acetylphloroglucinol + 3 CO2 + 4 CoA
- Phomopsene synthase (EC 4.2.3.-, 2.5.1.29), 1 protein: isopentenyl diphosphate + (2E,6E)-farnesyl diphosphate = (2E,6E,10E)-geranylgeranyl diphosphate + diphosphate
- Cyclopiane-type diterpene synthase (EC 4.2.3.-, 2.5.1.29), 1 protein: isopentenyl diphosphate + (2E,6E)-farnesyl diphosphate = (2E,6E,10E)-geranylgeranyl diphosphate + diphosphate; (2E,6E,10E)-geranylgeranyl diphosphate + H2O = (+)-penichrysol + diphosphate
- Silphinene synthase peniA (EC 4.2.3.-), 1 protein: (2E,6E)-farnesyl diphosphate = silphinene + diphosphate
- Cytochrome P450 monooxygenase peniB (EC 1.-.-.-), 1 protein: silphinene-15-oate + 2 reduced [NADPH--hemoprotein reductase] + 2 O2 = gamma-lactone-2-keto[5.5.5.5]fenestrane + 2 oxidized [NADPH--hemoprotein reductase] + 3 H2O + H(+)
- Baeyer-Villiger monooxygenase peniC (EC 1.14.13.-), 1 protein: gamma-lactone-2-keto[5.5.5.5]fenestrane + NADPH + O2 + H(+) = penifulvin A + NADP(+) + H2O
- Cytochrome P450 monooxygenase ple1 (EC 1.-.-.-), 1 protein
- Acetyltransferase ple2 (EC 2.3.1.-), 1 protein
- Cytochrome P450 monooxygenase ple5B (EC 1.-.-.-), 1 protein
- Cytochrome P450 monooxygenase ple6 (EC 1.-.-.-), 1 protein
- Short chain dehydrogenase ple7 (EC 1.1.1.-), 1 protein
- Triterpene cyclase polA (EC 5.4.99.-), 1 protein: (S)-2,3-epoxysqualene = motiol
- Cytochrome P450 monooxygenase polB (EC 1.-.-.-), 1 protein: 4beta-carboxyl motiol + reduced [NADPH--hemoprotein reductase] + O2 = 2alpha-hydroxyl, 4beta-carboxyl motiol + oxidized [NADPH--hemoprotein reductase] + H2O + H(+); 2-deoxypolytolypin + reduced [NADPH--hemoprotein reductase] + O2 = polytolypin + oxidized [NADPH--hemoprotein reductase] + H2O + H(+)
- Cytochrome P450 monooxygenase polC (EC 1.-.-.-), 1 protein: motiol + 3 reduced [NADPH--hemoprotein reductase] + 3 O2 = 4beta-carboxyl motiol + 3 oxidized [NADPH--hemoprotein reductase] + 4 H2O + 4 H(+)
- Cytochrome P450 monooxygenase polE (EC 1.-.-.-), 1 protein: 2alpha-hydroxyl, 4beta-carboxyl motiol + 4 reduced [NADPH--hemoprotein reductase] + 4 O2 = polytolypin + 4 oxidized [NADPH--hemoprotein reductase] + 5 H2O + 5 H(+); 4beta-carboxyl motiol + 4 reduced [NADPH--hemoprotein reductase] + 4 O2 = 2-deoxypolytolypin + 4 oxidized [NADPH--hemoprotein reductase] + 5 H2O + 5 H(+)
- Pristinol synthase (EC 4.2.3.182), 1 protein: (2E,6E)-farnesyl diphosphate + H2O = (+)-(2S,3R,9R)-pristinol + diphosphate
- Selina-4(15),7(11)-diene synthase ((2E,6E)-farnesyl diphosphate cyclizing) (EC 4.2.3.181), 1 protein: (2E,6E)-farnesyl diphosphate = selina-4(15),7(11)-diene + diphosphate
- Neoverrucosan-5beta-ol synthase (EC 4.2.3.207), 1 protein: (2E,6E,10E)-geranylgeranyl diphosphate + H2O = neoverrucosan-5beta-ol + diphosphate
- Non-reducing polyketide synthase stbA (EC 2.3.1.-), 1 protein: 3 malonyl-CoA + acetyl-CoA + 2 H(+) = orsellinate + 3 CO2 + 4 CoA
- Adenylate-forming reductase stbB (EC 1.2.1.-), 1 protein: ilicicolinate B + AH2 + ATP = ilicicolin B + A + AMP + diphosphate
- Prenyltransferase stbC (EC 2.5.1.-), 1 protein: orsellinate + (2E,6E)-farnesyl diphosphate = ilicicolinate B + diphosphate
- Lydicene synthase (EC 4.2.3.210), 1 protein: (2E,6E,10E)-geranylgeranyl diphosphate = lydicene + diphosphate
- Sesquiterpene synthase 1 (EC 4.2.3.13), 1 protein: (2E,6E)-farnesyl diphosphate = (1S,8aR)-delta-cadinene + diphosphate
- Sesquiterpene synthase 2 (EC 4.2.3.143), 1 protein: (2E,6E)-farnesyl diphosphate + H2O = kunzeaol + diphosphate
- Somaliensene A/B synthase (EC 4.2.3.216, 4.2.3.217), 1 protein: (2E,6E,10E,14E)-geranylfarnesyl diphosphate = somaliensene A + diphosphate; (2E,6E,10E,14E)-geranylfarnesyl diphosphate = (-)-somaliensene B + diphosphate
- Ophiobolin family sesterterpenoid biosynthesis cluster acetyltransferase (EC 2.3.1.-), 1 protein
- Uncharacterized ophiobolin family sesterterpenoid biosynthesis cluster protein, 1 protein
- Non-reducing polyketide synthase subA (EC 2.3.1.-), 1 protein
- Terpene cyclase subB (EC 4.2.3.-), 1 protein
- Polyprenyl transferase subC (EC 2.5.1.-), 1 protein
- Geranylgeranyl pyrophosphate synthase subD (EC 2.5.1.-, 2.5.1.1, 2.5.1.29, 2.5.1.10), 1 protein: isopentenyl diphosphate + dimethylallyl diphosphate = (2E)-geranyl diphosphate + diphosphate; isopentenyl diphosphate + (2E)-geranyl diphosphate = (2E,6E)-farnesyl diphosphate + diphosphate; isopentenyl diphosphate + (2E,6E)-farnesyl diphosphate = (2E,6E,10E)-geranylgeranyl diphosphate + diphosphate
- FAD-dependent monooxygenase subE (EC 1.-.-.-), 1 protein
- FAD-linked oxidoreductase subF (EC 1.1.1.-), 1 protein
- Terpineol synthase, chloroplastic (EC 4.2.3.111, 4.2.3.108, 4.2.3.15, 4.2.3.-), 1 protein: (2E)-geranyl diphosphate + H2O = (S)-alpha-terpineol + diphosphate; (2E)-geranyl diphosphate = sabinene + diphosphate; (2E)-geranyl diphosphate = beta-myrcene + diphosphate; (2E)-geranyl diphosphate = limonene + diphosphate; (2E)-geranyl diphosphate + H2O = 1,8-cineole + diphosphate
- Terpineol synthase, chloroplastic (EC 4.2.3.111, 4.2.3.108, 4.2.3.-, 4.2.3.15), 1 protein: (2E)-geranyl diphosphate + H2O = (S)-alpha-terpineol + diphosphate; (2E)-geranyl diphosphate = sabinene + diphosphate; (2E)-geranyl diphosphate = beta-myrcene + diphosphate; (2E)-geranyl diphosphate = limonene + diphosphate; (2E)-geranyl diphosphate + H2O = 1,8-cineole + diphosphate; (2E)-geranyl diphosphate = alpha-pinene + diphosphate
- Cytochrome P450 monooxygenase tndB (EC 1.-.-.-), 1 protein
- Bifunctional type I diterpene synthase tndC (EC 4.2.3.-, 2.5.1.29), 1 protein: isopentenyl diphosphate + (2E,6E)-farnesyl diphosphate = (2E,6E,10E)-geranylgeranyl diphosphate + diphosphate; (2E,6E,10E)-geranylgeranyl diphosphate = talarodiene + diphosphate
- NAD-dependent epimerase/dehydratase tndE (EC 1.1.1.-), 1 protein
- Trans-enoyl reductase tndF (EC 1.-.-.-), 1 protein
- Patchoulol synthase (EC 4.2.3.70, 4.2.3.87, 4.2.3.93), 1 protein: (2E,6E)-farnesyl diphosphate + H2O = patchoulol + diphosphate; (2E,6E)-farnesyl diphosphate = alpha-guaiene + diphosphate; (2E,6E)-farnesyl diphosphate = delta-guaiene + diphosphate
- Germacrene D synthase 1 (EC 4.2.3.75), 1 protein: (2E,6E)-farnesyl diphosphate = (-)-germacrene D + diphosphate
- Germacrene D synthase 2 (EC 4.2.3.75), 1 protein: (2E,6E)-farnesyl diphosphate = (-)-germacrene D + diphosphate
- Gamma-curcumene synthase (EC 4.2.3.94), 1 protein: (2E,6E)-farnesyl diphosphate = gamma-curcumene + diphosphate
- (E,E)-germacrene B synthase (EC 4.2.3.71), 1 protein: (2E,6E)-farnesyl diphosphate = (1E,4E)-germacrene B + diphosphate
- Sesquiterpene synthase 14a (EC 4.2.3.47, 4.2.3.59, 4.2.3.-, 4.2.3.15), 1 protein: (2E,6E)-farnesyl diphosphate = beta-bisabolene + diphosphate; (2E,6E)-farnesyl diphosphate = (Z)-alpha-bisabolene + diphosphate; (2E,6E)-farnesyl diphosphate = beta-acoradiene + diphosphate; (2E,6E)-farnesyl diphosphate = (E)-gamma-bisabolene + diphosphate; (2E,6E)-farnesyl diphosphate = (E)-beta-farnesene + diphosphate; (2E,6E)-farnesyl diphosphate = (Z)-beta-farnesene + diphosphate; (2E)-geranyl diphosphate = limonene + diphosphate; (2E)-geranyl diphosphate = beta-myrcene + diphosphate
- Sesquiterpene synthase 14b (EC 4.2.3.79, 4.2.3.-, 4.2.3.47, 4.2.3.59, 4.2.3.15, 4.2.3.113), 1 protein: (2E,6E)-farnesyl diphosphate = (E)-gamma-bisabolene + diphosphate; (2Z,6Z)-farnesyl diphosphate = (E)-gamma-bisabolene + diphosphate; (2Z,6Z)-farnesyl diphosphate = (E)-alpha-bisabolene + diphosphate; (2Z,6Z)-farnesyl diphosphate = (Z)-beta-farnesene + diphosphate; (2E,6E)-farnesyl diphosphate = (E)-beta-farnesene + diphosphate; (2E,6E)-farnesyl diphosphate = (+)-thujopsene + diphosphate; (2Z,6Z)-farnesyl diphosphate = (E)-beta-farnesene + diphosphate; (2E,6E)-farnesyl diphosphate = (Z)-beta-farnesene + diphosphate; (2Z,6Z)-farnesyl diphosphate = beta-acoradiene + diphosphate; (2Z,6Z)-farnesyl diphosphate = alpha-acoradiene + diphosphate; (2Z,6Z)-farnesyl diphosphate = beta-bisabolene + diphosphate; (2E,6E)-farnesyl diphosphate = (-)-alpha-cedrene + diphosphate; (2E,6E)-farnesyl diphosphate = beta-bisabolene + diphosphate; (2E,6E)-farnesyl diphosphate = beta-acoradiene + diphosphate; (2Z,6Z)-farnesyl diphosphate = (-)-alpha-cedrene + diphosphate; (2E)-geranyl diphosphate = terpinolene + diphosphate; (2E)-geranyl diphosphate = limonene + diphosphate; (2E)-geranyl diphosphate = beta-myrcene + diphosphate
- Sesquiterpene synthase 15a, 1 protein
- Sesquiterpene synthase 15b (EC 4.2.3.-), 1 protein: (2E,6E)-farnesyl diphosphate = germacrene A + diphosphate
- Sesquiterpene synthase 16, 1 protein
- Terpene synthase 9 (EC 4.2.3.71, 4.2.3.-, 4.2.3.15, 4.2.3.113), 1 protein: (2E,6E)-farnesyl diphosphate = (1E,4E)-germacrene B + diphosphate; (2E)-geranyl diphosphate = terpinolene + diphosphate; (2E)-geranyl diphosphate = limonene + diphosphate; (2E)-geranyl diphosphate = beta-myrcene + diphosphate; (2Z,6Z)-farnesyl diphosphate = germacrene A + diphosphate; (2Z,6Z)-farnesyl diphosphate = alpha-humulene + diphosphate
- Sesquiterpene synthase 14 (EC 4.2.3.59, 4.2.3.40, 4.2.3.-), 1 protein: (2Z,6Z)-farnesyl diphosphate = (E)-alpha-bisabolene + diphosphate; (2Z,6Z)-farnesyl diphosphate = beta-bisabolene + diphosphate; (2E,6E)-farnesyl diphosphate = beta-bisabolene + diphosphate; (2E,6E)-farnesyl diphosphate = (Z)-gamma-bisabolene + diphosphate; (2E,6E)-farnesyl diphosphate = (E)-gamma-bisabolene + diphosphate; (2Z,6Z)-farnesyl diphosphate = (E)-gamma-bisabolene + diphosphate
- Sesquiterpene synthase 15, 1 protein
- Terpene synthase 16, 1 protein
- (-)-camphene/tricyclene synthase, chloroplastic (EC 4.2.3.105, 4.2.3.117, 4.2.3.16, 4.2.3.15), 1 protein: (2E)-geranyl diphosphate = tricyclene + diphosphate; (2E)-geranyl diphosphate = (1S,4R)-camphene + diphosphate; (2E)-geranyl diphosphate = beta-myrcene + diphosphate; (2E)-geranyl diphosphate = (4S)-limonene + diphosphate
- Sesquiterpene synthase 31 (EC 4.2.3.88), 1 protein: (2E,6E)-farnesyl diphosphate = viridiflorene + diphosphate
- Viridiflorene synthase (EC 4.2.3.88, 4.2.3.-), 1 protein: (2E,6E)-farnesyl diphosphate = viridiflorene + diphosphate
- (R)-linalool synthase TPS5, chloroplastic (EC 4.2.3.26), 1 protein: (2E)-geranyl diphosphate + H2O = (R)-linalool + diphosphate; (2E,6E)-farnesyl diphosphate + H2O = (6E)-nerolidol + diphosphate
- Sesquiterpene synthase 9 (EC 4.2.3.15, 4.2.3.60, 4.2.3.-, 4.2.3.113), 1 protein: (2E,6E)-farnesyl diphosphate = germacrene C + diphosphate; (2E)-geranyl diphosphate = terpinolene + diphosphate; (2E)-geranyl diphosphate = limonene + diphosphate; (2E)-geranyl diphosphate = beta-myrcene + diphosphate; (2Z,6Z)-farnesyl diphosphate = germacrene C + diphosphate
- Valerianol synthase TPS1A (EC 4.2.3.204), 1 protein: (2E,6E)-farnesyl diphosphate + H2O = valerianol + diphosphate
- Valerianol synthase TPS1B (EC 4.2.3.204), 1 protein: (2E,6E)-farnesyl diphosphate + H2O = valerianol + diphosphate
- Valerianol synthase TPS1C (EC 4.2.3.204), 1 protein: (2E,6E)-farnesyl diphosphate + H2O = valerianol + diphosphate
- Valerianol synthase TPS1E (EC 4.2.3.204), 1 protein: (2E,6E)-farnesyl diphosphate + H2O = valerianol + diphosphate
- Valerianol synthase TPS1F (EC 4.2.3.204), 1 protein: (2E,6E)-farnesyl diphosphate + H2O = valerianol + diphosphate
- Valerianol synthase TPS1G (EC 4.2.3.204), 1 protein: (2E,6E)-farnesyl diphosphate + H2O = valerianol + diphosphate
- Tricyclene synthase 0e23, chloroplastic (EC 4.2.3.105, 4.2.3.106), 1 protein: (2E)-geranyl diphosphate = tricyclene + diphosphate; (2E)-geranyl diphosphate = (E)-beta-ocimene + diphosphate
- Tricyclene synthase 1e20, chloroplastic (EC 4.2.3.105, 4.2.3.15), 1 protein: (2E)-geranyl diphosphate = tricyclene + diphosphate; (2E)-geranyl diphosphate = beta-myrcene + diphosphate
- Tricyclene synthase Oc15, chloroplastic (EC 4.2.3.105, 4.2.3.15), 1 protein: (2E)-geranyl diphosphate = tricyclene + diphosphate; (2E)-geranyl diphosphate = beta-myrcene + diphosphate
- Hedycaryol synthase (EC 4.2.3.174), 1 protein: (2E,6E)-farnesyl diphosphate + H2O = (2E,6E)-hedycaryol + diphosphate
- Monoterepene synthase TPS1, chloropastic (EC 4.2.3.115, 4.2.3.-, 4.2.3.177), 1 protein: (2E)-geranyl diphosphate = beta-thujene + diphosphate; (2E)-geranyl diphosphate = sabinene + diphosphate; (2E)-geranyl diphosphate = beta-pinene + diphosphate; (2E)-geranyl diphosphate = alpha-terpinene + diphosphate
- Sesquiterpene synthase TPS2 (EC 4.2.3.127, 4.2.3.128, 4.2.3.-), 1 protein: (2E,6E)-farnesyl diphosphate = beta-ylangene + diphosphate; (2E,6E)-farnesyl diphosphate = beta-copaene + diphosphate; (2E,6E)-farnesyl diphosphate = beta-cubebene + diphosphate
- Sesquiterpene synthase TPS3 (EC 4.3.2.-), 1 protein: (2E,6E)-farnesyl diphosphate = (1S,5S,6R)-alpha-bergamotene + diphosphate
- Monoterpene synthase TPS4, chloroplastic (EC 3.1.7.11), 1 protein: (2E)-geranyl diphosphate + H2O = (2E)-geraniol + diphosphate
- Limonene synthase, chloroplastic (EC 4.2.3.-, 4.2.3.47, 4.2.3.15, 4.2.3.113), 1 protein: (2E,6E)-farnesyl diphosphate = (E)-beta-farnesene + diphosphate; (2E)-geranyl diphosphate = limonene + diphosphate; (2E)-geranyl diphosphate = beta-pinene + diphosphate; (2E)-geranyl diphosphate = sabinene + diphosphate; (2E)-geranyl diphosphate = beta-myrcene + diphosphate; (2E)-geranyl diphosphate = alpha-pinene + diphosphate; (2E)-geranyl diphosphate = terpinolene + diphosphate
- Linalool synthase TPS2, chloroplastic (EC 4.2.3.-, 4.2.3.15, 4.2.3.106), 1 protein: (2E)-geranyl diphosphate = beta-myrcene + diphosphate; (2E)-geranyl diphosphate + H2O = linalool + diphosphate; (2E)-geranyl diphosphate = (Z)-beta-ocimene + diphosphate; (2E)-geranyl diphosphate = (E)-beta-ocimene + diphosphate
- Linalool synthase TPS3, chloroplastic (EC 4.2.3.-, 4.2.3.15, 4.2.3.106), 1 protein: (2E)-geranyl diphosphate = beta-myrcene + diphosphate; (2E)-geranyl diphosphate + H2O = linalool + diphosphate; (2E)-geranyl diphosphate = (Z)-beta-ocimene + diphosphate; (2E)-geranyl diphosphate = (E)-beta-ocimene + diphosphate
- Putative monoterpene synthase 8, 1 protein
- Trans-ocimene synthase, chloroplastic (EC 4.2.3.106), 1 protein: (2E)-geranyl diphosphate = (E)-beta-ocimene + diphosphate
- Alpha-thujene synthase, chloroplastic (EC 4.2.3.-), 1 protein: (2E)-geranyl diphosphate = alpha-thujene + diphosphate
- Alpha-thujene synthase TPS3, chloroplastic (EC 4.2.3.-, 4.2.3.110), 1 protein: (2E)-geranyl diphosphate = alpha-thujene + diphosphate; (2E)-geranyl diphosphate = (1R,5R)-sabinene + diphosphate
- Alpha-isocomene synthase (EC 4.2.3.136), 1 protein: (2E,6E)-farnesyl diphosphate = (-)-alpha-isocomene + diphosphate
- (-)-beta-caryophyllene synthase (EC 4.2.3.57), 1 protein: (2E,6E)-farnesyl diphosphate = (-)-(E)-beta-caryophyllene + diphosphate
- (+)-epi-alpha-bisabolol synthase (EC 4.2.3.138), 1 protein: (2E,6E)-farnesyl diphosphate + H2O = (+)-epi-alpha-bisabolol + diphosphate
- Beta-caryophyllene synthase (EC 4.2.3.-), 1 protein: (2E,6E)-farnesyl diphosphate = (+)-(E)-beta-caryophyllene + diphosphate
- Bicyclogermacrene synthase (EC 4.2.3.100), 1 protein: (2E,6E)-farnesyl diphosphate = bicyclogermacrene + diphosphate
- Bifunctional sesquiterpene synthase 1 (EC 4.2.3.133, 4.2.3.-), 1 protein: (2E,6E)-farnesyl diphosphate = alpha-copaene + diphosphate; (2E,6E)-farnesyl diphosphate = delta-cadinene + diphosphate
- Trans-alpha-bergamotene synthase (EC 4.2.3.81), 1 protein: (2E,6E)-farnesyl diphosphate = (1S,5S,6R)-alpha-bergamotene + diphosphate
- Terpene synthase 1 (EC 4.2.3.104, 4.2.3.57), 1 protein: (2E,6E)-farnesyl diphosphate = (-)-(E)-beta-caryophyllene + diphosphate; (2E,6E)-farnesyl diphosphate = alpha-humulene + diphosphate
- Terpene synthase 2 (EC 4.2.3.-), 1 protein: (2E,6E)-farnesyl diphosphate = delta-cadinene + diphosphate; (2E,6E)-farnesyl diphosphate = alpha-cadinene + diphosphate; (2E,6E)-farnesyl diphosphate + H2O = (-)-delta-cadinol + diphosphate
- Terpene synthase 3 (EC 4.2.3.133, 4.2.3.-), 1 protein: (2E,6E)-farnesyl diphosphate = germacrene D + diphosphate; (2E,6E)-farnesyl diphosphate = alpha-copaene + diphosphate
- Zingiberene synthase (EC 4.2.3.65), 1 protein: (2E,6E)-farnesyl diphosphate = alpha-zingiberene + diphosphate
- Beta-sesquiphellandrene synthase (EC 4.2.3.123), 1 protein: (2E,6E)-farnesyl diphosphate = beta-sesquiphellandrene + diphosphate
- Sesquiterpene synthase 1 (EC 4.2.3.20), 1 protein: (2E)-geranyl diphosphate = (4R)-limonene + diphosphate
- Sesquiterpene synthase 2 (EC 4.2.3.104, 4.2.3.198, 4.2.3.-), 1 protein: (2E,6E)-farnesyl diphosphate = alpha-humulene + diphosphate; (2E,6E)-farnesyl diphosphate = alpha-selinene + diphosphate; (2E,6E)-farnesyl diphosphate = delta-cadinene + diphosphate; (2E,6E)-farnesyl diphosphate = (1S,2S,4R)-beta-elemene + diphosphate
- Sesquiterpene synthase TPS1 (EC 4.2.3.57, 4.2.3.127, 4.2.3.-), 1 protein: (2E,6E)-farnesyl diphosphate = germacrene D + diphosphate; (2E,6E)-farnesyl diphosphate = (-)-(E)-beta-caryophyllene + diphosphate; (2E,6E)-farnesyl diphosphate = beta-copaene + diphosphate
- Sesquiterpene synthase TPS2 (EC 4.2.3.179), 1 protein: (2E,6E)-farnesyl diphosphate = guaia-4,6-diene + diphosphate
- Sesquiterpene synthase TPS3 (EC 4.2.3.23), 1 protein: (2E,6E)-farnesyl diphosphate = (+)-(R)-germacrene A + diphosphate
- Tricyclene synthase EBOS, chloroplastic (EC 4.2.3.105, 4.2.3.106), 1 protein: (2E)-geranyl diphosphate = tricyclene + diphosphate; (2E)-geranyl diphosphate = (E)-beta-ocimene + diphosphate
- Tricyclene synthase TPS4, chloroplastic (EC 4.2.3.105, 4.2.3.106), 1 protein: (2E)-geranyl diphosphate = tricyclene + diphosphate; (2E)-geranyl diphosphate = (E)-beta-ocimene + diphosphate
- Monoterpene synthase 7, chloroplastic (EC 4.2.3.-, 4.2.3.115, 4.2.3.114, 4.2.3.15, 4.2.3.113), 1 protein: (2E)-geranyl diphosphate = sabinene + diphosphate; (2E)-geranyl diphosphate = terpinolene + diphosphate; (2E)-geranyl diphosphate = alpha-pinene + diphosphate; (2E)-geranyl diphosphate = beta-pinene + diphosphate; (2E)-geranyl diphosphate = beta-myrcene + diphosphate; (2E)-geranyl diphosphate = alpha-terpinene + diphosphate; (2E)-geranyl diphosphate = beta-phellandrene + diphosphate; (2E)-geranyl diphosphate = gamma-terpinene + diphosphate
- Monoterpene synthase 8, chloroplastic (EC 4.2.3.81, 4.2.3.-, 4.2.3.55, 4.2.3.47, 4.2.3.123, 4.2.3.38, 4.2.3.25, 4.2.3.26), 1 protein: (2E)-geranyl diphosphate + H2O = (R)-linalool + diphosphate; (2E)-geranyl diphosphate + H2O = (S)-linalool + diphosphate; (2E,6E)-farnesyl diphosphate = (S)-beta-bisabolene + diphosphate; (2E,6E)-farnesyl diphosphate = (E,R)-alpha-bisabolene + diphosphate; (2E,6E)-farnesyl diphosphate = (E)-beta-farnesene + diphosphate; (2E,6E)-farnesyl diphosphate = beta-sesquiphellandrene + diphosphate; (2E,6E)-farnesyl diphosphate = (1S,5S,6R)-alpha-bergamotene + diphosphate
- Valerianol synthase TPS8 (EC 4.2.3.204), 1 protein: (2E,6E)-farnesyl diphosphate + H2O = valerianol + diphosphate
- Beta-eudesmol synthase (EC 4.2.3.68, 4.2.3.84, 4.2.3.85), 1 protein: (2E,6E)-farnesyl diphosphate + H2O = beta-eudesmol + diphosphate; (2E,6E)-farnesyl diphosphate + H2O = 10-epi-gamma-eudesmol + diphosphate; (2E,6E)-farnesyl diphosphate + H2O = alpha-eudesmol + diphosphate
- (+)-germacrene D synthase (EC 4.2.3.77), 1 protein: (2E,6E)-farnesyl diphosphate = (+)-germacrene D + diphosphate
- Highly reducing polyketide synthase verA (EC 2.3.1.-), 1 protein
- Methyltransferase verB (EC 2.1.1.-), 1 protein
- FAD-dependent monooxygenase verC1 (EC 1.-.-.-), 1 protein
- FAD-dependent monooxygenase verC2 (EC 1.-.-.-), 1 protein
- Acyl-CoA N-acyltransferase verG (EC 2.3.1.-), 1 protein
- Cytochrome P450 monooxygenase verH (EC 1.-.-.-), 1 protein
- Terpene cyclase verU1 (EC 5.4.99.-), 1 protein
- Verrucosidin biosynthesis cluster protein U2, 1 protein
- Verrucosidin biosynthesis cluster protein U3, 1 protein
- Diterpene cyclase vniA (EC 4.2.3.-), 1 protein: 2 (2E)-geranyl diphosphate + H2O = 4,16-didehydroxyvinigrol + 2 diphosphate
- Cytochrome P450 monooxygenase vniB (EC 1.-.-.-), 1 protein: 4,16-didehydroxyvinigrol + reduced [NADPH--hemoprotein reductase] + O2 = 16-dehydroxyvinigrol + oxidized [NADPH--hemoprotein reductase] + H2O + H(+); 16-dehydroxyvinigrol + reduced [NADPH--hemoprotein reductase] + O2 = vinigrol + oxidized [NADPH--hemoprotein reductase] + H2O + H(+)
- Geranylgeranyl pyrophosphate synthase vniC (EC 2.5.1.-, 2.5.1.1, 2.5.1.29, 2.5.1.10), 1 protein: isopentenyl diphosphate + dimethylallyl diphosphate = (2E)-geranyl diphosphate + diphosphate; isopentenyl diphosphate + (2E)-geranyl diphosphate = (2E,6E)-farnesyl diphosphate + diphosphate; isopentenyl diphosphate + (2E,6E)-farnesyl diphosphate = (2E,6E,10E)-geranylgeranyl diphosphate + diphosphate
- Bifunctional sesterterpene synthase (EC 2.5.1.-, 4.2.3.-), 1 protein: 4 isopentenyl diphosphate + dimethylallyl diphosphate = (2E,6E,10E,14E)-geranylfarnesyl diphosphate + 4 diphosphate; (2E,6E,10E,14E)-geranylfarnesyl diphosphate = variecoladiene + diphosphate
- Cytochrome P450 monooxygenase vrcB (EC 1.-.-.-), 1 protein: variecoladiene + 4 reduced [NADPH--hemoprotein reductase] + 4 O2 = variecolin + 4 oxidized [NADPH--hemoprotein reductase] + 6 H2O + 4 H(+)
- Vetispiradiene synthase 2 (EC 4.2.3.21), 1 protein: (2E,6E)-farnesyl diphosphate = (-)-vetispiradiene + diphosphate
- Vetispiradiene synthase 3 (EC 4.2.3.21), 1 protein: (2E,6E)-farnesyl diphosphate = (-)-vetispiradiene + diphosphate
- Prenyltransferase vviA (EC 2.5.1.-), 1 protein: (S,S)-drim-8-en-11-yl diphosphate + D-mannitol = sporulositol A + diphosphate
- Terpene cyclase vviB (EC 4.2.3.-), 1 protein: (2E,6E)-farnesyl diphosphate = (S,S)-drim-8-en-11-yl diphosphate
- Decarboxylase yanB (EC 4.1.1.52), 1 protein: 6-methylsalicylate + H(+) = 3-methylphenol + CO2
- Cytochrome P450 monooxygenase yanC (EC 1.-.-.-), 1 protein
- Short chain dehydrogenase yanD (EC 1.1.1.-), 1 protein
- Probable oxidoreductase yanE (EC 1.-.-.-), 1 protein
- FAD-dependent monooxygenase yanF (EC 1.-.-.-), 1 protein
- Polyprenyl transferase yanG (EC 2.5.1.-), 1 protein
- Cytochrome P450 monooxygenase yanH (EC 1.-.-.-), 1 protein
- O-Mevalon transferase yanI (EC 2.-.-.-), 1 protein

Pathway: terpenoid biosynthesis (secondary metabolite biosynthesis). (part 4 of 4)
